uridine triphosphate pyrophosphohydrolase
KEGG reaction R00662

[Equation]
UTP + H2O <=> UMP + Diphosphate

[Compounds]
* H2O (C00001, H2O)
* Diphosphate (C00013, H4P2O7)
* UTP (C00075, C9H15N2O15P3)
* UMP (C00105, C9H13N2O9P)

[Substrate-product pairs]
* UTP / UMP (RC00002)

[Pathways]
* Pyrimidine metabolism (map00240)
* Metabolic pathways (map01100)
* Nucleotide metabolism (map01232)

[Enzymes]
* 3.6.1.20 5'-acylphosphoadenosine hydrolase (EC 3.6.1.9)
* (EC 3.6.1.-)

[Orthologs]
* ectonucleotide pyrophosphatase/phosphodiesterase family member 1/3 (ENPP1_3, CD203, K01513): human ENPP1, ENPP3; Arabidopsis AT4G29680
* nucleoside triphosphate diphosphatase (mazG, K04765): E. coli mazG
* nucleoside triphosphate pyrophosphatase (yhdE, K06287): budding yeast YOR111W; E. coli yhdE
* UTP pyrophosphatase (upp, K07043): E. coli ygjP
* putative bifunctional nucleoside triphosphate pyrophosphatase / methyltransferase (ASMTL, K25435): human ASMTL

[Cross-references]
* RHEA: 29398
